MNXR163144: Metabolism (Formation/Degradation) of TyrLeuArg

Reaction: L-leucine + L-arginine + L-tyrosine = Tyrosyl-Leucyl-Arginine + 2 H2O
Mass and charge balanced.
Compounds:
- L-leucine (MNXM1106761; chebi:57427), C6H13NO2, charge 0, SMILES CC(C)C[C@H]([NH3+])C(=O)[O-]
- L-arginine (MNXM739527; chebi:32682), C6H15N4O2, charge 1, SMILES NC(=[NH2+])NCCC[C@H]([NH3+])C(=O)[O-]
- L-tyrosine (MNXM76; chebi:58315), C9H11NO3, charge 0, SMILES [NH3+][C@@H](CC1=CC=C(O)C=C1)C(=O)[O-]
- Tyrosyl-Leucyl-Arginine (MNXM744965; biggM:tyrleuarg), C21H35N6O5, charge 1, SMILES CC(C)C[C@H](NC(=O)[C@H](N)CC1=CC=C(O)C=C1)C(=O)N[C@H](CCCNC(N)=[NH2+])C(=O)O
- H2O (WATER; mnx:WATER), H2O, charge 0, SMILES [H]O[H]

The same reaction in each source database:
- BiGG TYRLEUARGr (Metabolism (Formation/Degradation) of TyrLeuArg): L-Arginine + L-Leucine + L-Tyrosine = 2 H2O H2O + Tyrosyl-Leucyl-Arginine
